MNXR112266: reaction in the MetaNetX namespace

Reaction: 4-Hydroxy-3-polyprenylbenzoate + O2 = 3,4-Dihydroxy-5-polyprenylbenzoate + H2O
Not balanced or not checked.
EC numbers: 1.14.13.-

The same reaction in each source database:
- KEGG R08770: 4-Hydroxy-3-polyprenylbenzoate + Oxygen <=> 3,4-Dihydroxy-5-polyprenylbenzoate + H2O
